MNXR95880: Acylphosphatase (C16:1)

Reaction: (9Z)-hexadecenoate + phosphate = Hexadecanoyl-phosphate (n-C16:1) + H2O
Not balanced or not checked.
Compounds:
- (9Z)-hexadecenoate (MNXM1107900; chebi:32372), C16H29O2, charge -1, SMILES CCCCCC/C=C\CCCCCCCC(=O)[O-]
- phosphate (MNXM9; chebi:43474), HO4P, charge -2, SMILES [H]OP(=O)([O-])[O-]
- Hexadecanoyl-phosphate (n-C16:1) (MNXM147482; biggM:hdceap)
- H2O (WATER; mnx:WATER), H2O, charge 0, SMILES [H]O[H]

The same reaction in each source database:
- BiGG APH161 (Acylphosphatase (C16:1)): 2 H+ + Hexadecenoate (n-C16:1) + Phosphate = H2O H2O + Hexadecanoyl-phosphate (n-C16:1)
